CDK19 (Homo sapiens): relations recorded in HumanCyc
The pairs below are inferred automatically from reactions and complexes. Any citations are for those, not for the pair itself.

CDK19 catalyses a step that follows the step catalysed by OGA [PMID 11788610].